Optimal velocity and safety of discontinuous conduction through the heterogeneous Purkinje-ventricular junction (CellML model, repository CardiacModelling/ical-model-review)

Publication: PMID 19186122

This CellML version of the model has been checked in both PCEnv and COR and it runs to recreate the published results. The units have been checked and they balance. We would like to thank the original model author Oleg Aslanidi for his help in the final stages of model curation.
ABSTRACT: Experimental evidence suggests that regional differences in action potential (AP) morphology can provide a substrate for initiation and maintenance of reentrant arrhythmias in the right atrium (RA), but the relationships between the complex electrophysiological and anatomical organization of the RA and the genesis of reentry are unclear. In this study, a biophysically detailed three-dimensional computer model of the right atrial tissue was constructed to study the role of tissue heterogeneity and anisotropy in arrhythmogenesis. The model of Lindblad et al. for a rabbit atrial cell was modified to incorporate experimental data on regional differences in several ionic currents (primarily, I(Na), I(CaL), I(K1), I(to), and I(sus)) between the crista terminalis and pectinate muscle cells. The modified model was validated by its ability to reproduce the AP properties measured experimentally. The anatomical model of the rabbit RA (including tissue geometry and fiber orientation) was based on a recent histological reconstruction. Simulations with the resultant electrophysiologically and anatomically detailed three-dimensional model show that complex organization of the RA tissue causes breakdown of regular AP conduction patterns at high pacing rates (>11.75 Hz): as the AP in the crista terminalis cells is longer, and electrotonic coupling transverse to fibers of the crista terminalis is weak, high-frequency pacing at the border between the crista terminalis and pectinate muscles results in a unidirectional conduction block toward the crista terminalis and generation of reentry. Contributions of the tissue heterogeneity and anisotropy to reentry initiation mechanisms are quantified by measuring action potential duration (APD) gradients at the border between the crista terminalis and pectinate muscles: the APD gradients are high in areas where both heterogeneity and anisotropy are high, such that intrinsic APD differences are not diminished by electrotonic interactions. Thus, our detailed computer model reconstructs complex electrical activity in the RA, and provides new insights into the mechanisms of transition from focal atrial tachycardia into reentry.
The original paper reference is cited below:
Mechanisms of transition from normal to reentrant electrical activity in a model of rabbit atrial tissue: interaction of tissue heterogeneity and anisotropy, Oleg V. Aslanidi, Mark R. Boyett, Halina Dobrzynski, and Henggui Zhang, 2009, Biophysical Journal, 96, 798-817. PubMed ID: 19186122

Component environment
  values: CT = 1, PM = 0
Component membrane
  values: V = -80 millivolt, R = 8314 millijoule per mole kelvin, T = 308 kelvin, F = 96487 coulomb per mole, Cm = 5e-05 nanoF, stim_start = 0.01 second, stim_end = 100 second, stim_period = 0.5 second, stim_duration = 0.0005 second, stim_amplitude = -4 picoA
  i_Stim = {stim_amplitude if time >= stim_start and time <= stim_end and time - stim_start - floor((time - stim_start) / stim_period) * stim_period <= stim_duration; otherwise 0}
  d(V)/dtime = (-1) / Cm * (i_Kr + i_Ks + i_Na + i_Ca_L + i_Ca_T + i_to + i_sus + i_K1 + i_B_Na + i_B_Ca + i_p + i_CaP + i_NaCa + i_Stim)
Component sodium_current
  values: P_Na = 1.4e-06 nanolitre per second
  E_Na = R * T / F * ln(Na_c / Na_i)
  i_Na = P_Na * m^3 * (0.635 * h1 + 0.365 * h2) * Na_c * V * F^2 / (R * T) * (exp((V - E_Na) * F / (R * T)) - 1) / (exp(V * F / (R * T)) - 1)
Component sodium_current_m_gate
  values: m = 0.01309
  E0_m = V + 44.4
  alpha_m = (-460) * E0_m / (exp(E0_m / (-12.673)) - 1)
  beta_m = 18400 * exp(E0_m / (-12.673))
  d(m)/dtime = alpha_m * (1 - m) - beta_m * m
Component sodium_current_h1_gate
  values: h1 = 0.706
  alpha_h = 44.9 * exp((V + 66.9) / (-5.57))
  beta_h = 1491 / (1 + 323.3 * exp((V + 94.6) / (-12.9)))
  h_infinity = alpha_h / (alpha_h + beta_h)
  tau_h1 = 0.03 / (1 + exp((V + 40) / 6)) + 0.00015
  d(h1)/dtime = (h_infinity - h1) / tau_h1
Component sodium_current_h2_gate
  values: h2 = 0.61493
  tau_h2 = 0.12 / (1 + exp((V + 60) / 2)) + 0.00045
  d(h2)/dtime = (h_infinity - h2) / tau_h2
Component L_type_Ca_channel
  values: g_Ca_L = 0.004 nanoS, E_Ca_app = 50 millivolt
  d_prime = 1 / (1 + exp((V - 23) / (-12)))
  open_prob = d_L * f_L + d_prime
  driving_term_ohmic = V - E_Ca_app
  i_Ca_L = {1.8 * g_Ca_L * open_prob * driving_term_ohmic if CT = 1 and PM = 0; 2.1 * g_Ca_L * open_prob * driving_term_ohmic if CT = 0 and PM = 1; otherwise g_Ca_L * open_prob * driving_term_ohmic}
Component L_type_Ca_channel_d_L_gate
  values: d_L = 3e-05
  E0_alpha_d_L = V + 45
  E0_beta_d_L = V + 5
  E10 = V + 10
  alpha_d_L = (-16.72) * E0_alpha_d_L / (exp(E0_alpha_d_L / (-2.5)) - 1) + (-50) * E10 / (exp(E10 / (-4.808)) - 1)
  beta_d_L = 4.48 * E0_beta_d_L / (exp(E0_beta_d_L / 2.5) - 1)
  d_L_infinity = 1 / (1 + exp((E10 + 0.95) / (-6.6)))
  tau_d_L = 1 / (alpha_d_L + beta_d_L)
  d(d_L)/dtime = (d_L_infinity - d_L) / tau_d_L
Component L_type_Ca_channel_f_L_gate
  values: f_L = 0.99981
  E0_f_L = V + 18
  alpha_f_L = 8.49 * E0_f_L / (exp(E0_f_L / 4) - 1)
  beta_f_L = 67.922 / (1 + exp(E0_f_L / (-4)))
  f_L_infinity = alpha_f_L / (alpha_f_L + beta_f_L)
  tau_f_L = 1 / (alpha_f_L + beta_f_L)
  d(f_L)/dtime = (f_L_infinity - f_L) / tau_f_L
Component T_type_Ca_channel
  values: g_Ca_T = 0.006 nanoS, E_Ca_T = 38 millivolt
  i_Ca_T = g_Ca_T * d_T * f_T * (V - E_Ca_T)
Component T_type_Ca_channel_d_T_gate
  values: d_T = 0.00046
  E0_d_T = V + 23.3
  alpha_d_T = 674.173 * exp(E0_d_T / 30)
  beta_d_T = 674.173 * exp(E0_d_T / (-30))
  d_T_infinity = 1 / (1 + exp((E0_d_T - 0.3) / (-6.1)))
  tau_d_T = 1 / (alpha_d_T + beta_d_T)
  d(d_T)/dtime = (d_T_infinity - d_T) / tau_d_T
Component T_type_Ca_channel_f_T_gate
  values: f_T = 0.30752
  E0_f_T = V + 75
  alpha_f_T = 9.637 * exp(E0_f_T / (-83.3))
  beta_f_T = 9.637 * exp(E0_f_T / 15.38)
  f_T_infinity = alpha_f_T / (alpha_f_T + beta_f_T)
  tau_f_T = 1 / (alpha_f_T + beta_f_T)
  d(f_T)/dtime = (f_T_infinity - f_T) / tau_f_T
Component Ca_independent_transient_outward_K_current
  values: g_to = 0.050002 nanoS
  E_K = R * T / F * ln(K_c / K_i)
  i_to = {0.2 * g_to * r * (0.59 * s1^3 + 0.41 * s2^3) * (0.6 * s3^6 + 0.4) * (V - E_K) if CT = 1 and PM = 0; 0.35 * g_to * r * (0.59 * s1^3 + 0.41 * s2^3) * (0.6 * s3^6 + 0.4) * (V - E_K) if CT = 0 and PM = 1; otherwise g_to * r * (0.59 * s1^3 + 0.41 * s2^3) * (0.6 * s3^6 + 0.4) * (V - E_K)}
  i_sus = {0.0014 * (V + 70) if CT = 1 and PM = 0; 0.0024 * (V + 70) if CT = 0 and PM = 1; otherwise 0.001 * (V + 70)}
Component Ca_independent_transient_outward_K_current_r_gate
  values: r = 6e-05
  alpha_r = 386.6 * exp(V / 12)
  beta_r = 8.011 * exp(V / (-7.2))
  r_infinity = 1 / (1 + exp((V + 15) / (-5.633)))
  tau_r = 1 / (alpha_r + beta_r) + 0.0004
  d(r)/dtime = (r_infinity - r) / tau_r
Component Ca_independent_transient_outward_K_current_s1_gate
  values: s1 = 0.5753
  s1_infinity = 1 / (1 + exp((V + 28.29) / 7.06))
  tau_s1 = 0.5466 / (1 + exp((V + 32.8) / 0.1)) + 0.0204
  d(s1)/dtime = (s1_infinity - s1) / tau_s1
Component Ca_independent_transient_outward_K_current_s2_gate
  values: s2 = 0.39871
  s2_infinity = 1 / (1 + exp((V + 28.29) / 7.06))
  tau_s2 = 5.75 / (1 + exp((V + 32.8) / 0.1)) + 0.45 / (1 + exp((V - 13.54) / (-13.97)))
  d(s2)/dtime = (s2_infinity - s2) / tau_s2
Component Ca_independent_transient_outward_K_current_s3_gate
  values: s3 = 0.57363
  s3_infinity = (1 / (1 + exp((V + 50.67) / 27.38)) + 0.666) / 1.666
  tau_s3 = 7.5 / (1 + exp((V + 23) / 0.5)) + 0.5
  d(s3)/dtime = (s3_infinity - s3) / tau_s3
Component delayed_rectifier_K_current
  values: g_Ks = 0.0025 nanoS, g_Kr = 0.0035 nanoS
  i_Ks = g_Ks * z * (V - E_K)
  i_Kr = g_Kr * p_a * p_i * (V - E_K)
Component delayed_rectifier_K_current_z_gate
  values: z = 0.02032
  alpha_z = 1.66 * exp(V / 69.452)
  beta_z = 0.3 * exp(V / (-21.826))
  z_infinity = 1 / (1 + exp((V - 0.9) / (-13.8)))
  tau_z = 1 / (alpha_z + beta_z) + 0.06
  d(z)/dtime = (z_infinity - z) / tau_z
Component delayed_rectifier_K_current_pa_gate
  values: p_a = 0.00016
  alpha_p_a = 9 * exp(V / 25.371)
  beta_p_a = 1.3 * exp(V / (-13.026))
  p_a_infinity = 1 / (1 + exp((V + 5.1) / (-7.4)))
  tau_p_a = 1 / (alpha_p_a + beta_p_a)
  d(p_a)/dtime = (p_a_infinity - p_a) / tau_p_a
Component delayed_rectifier_K_current_pi_gate
  values: p_i = 0.76898
  alpha_p_i = 100 * exp(V / (-54.645))
  beta_p_i = 656 * exp(V / 106.157)
  p_i_infinity = 1 / (1 + exp((V + 47.3921) / 18.6603))
  tau_p_i = 1 / (alpha_p_i + beta_p_i)
  d(p_i)/dtime = (p_i_infinity - p_i) / tau_p_i
Component inward_rectifier
  values: g_K1 = 0.00508 nanoS, KmK1 = 0.59 millimolar, steepK1 = 1.393, shiftK1 = -3.6 millivolt
  i_K1 = {2 * g_K1 * (V - E_K) * (K_c / (K_c + KmK1))^3 * 1 / (1 + exp(steepK1 * F * (V - E_K - shiftK1) / (R * T))) if CT = 1 and PM = 0; 2.5 * g_K1 * (V - E_K) * (K_c / (K_c + KmK1))^3 * 1 / (1 + exp(steepK1 * F * (V - E_K - shiftK1) / (R * T))) if CT = 0 and PM = 1; otherwise g_K1 * (V - E_K) * (K_c / (K_c + KmK1))^3 * 1 / (1 + exp(steepK1 * F * (V - E_K - shiftK1) / (R * T)))}
Component background_currents
  values: g_B_Na = 6.4e-05 nanoS, g_B_Ca = 3.1e-05 nanoS
  E_Ca = R * T / (2 * F) * ln(Ca_c / Ca_i)
  i_B_Na = {2e-05 * (V - E_Na) if CT = 1 and PM = 0; 3e-05 * (V - E_Na) if CT = 0 and PM = 1; otherwise g_B_Na * (V - E_Na)}
  i_B_Ca = {2e-05 * (V - E_Ca) if CT = 1 and PM = 0; 3e-05 * (V - E_Ca) if CT = 0 and PM = 1; otherwise g_B_Ca * (V - E_Ca)}
Component sodium_potassium_pump
  values: k_NaK_K = 1 millimolar, k_NaK_Na = 11 millimolar, i_NaK_max = 0.06441 picoA
  i_p = i_NaK_max * K_c / (K_c + k_NaK_K) * Na_i^1.5 / (Na_i^1.5 + k_NaK_Na^1.5) * 1.6 / (1.5 + exp((V + 60) / (-40)))
Component sarcolemmal_calcium_pump_current
  values: i_CaP_max = 0.009509 picoA, k_CaP = 0.0002 millimolar
  i_CaP = i_CaP_max * Ca_i / (Ca_i + k_CaP)
Component Na_Ca_ion_exchanger_current
  values: k_NaCa = 2e-05 picoA per millimolar 4, d_NaCa = 0.0003 per millimolar 4, gamma = 0.45
  i_NaCa = k_NaCa * (Na_i^3 * Ca_c * exp(gamma * F * V / (R * T)) - Na_c^3 * Ca_i * exp((gamma - 1) * V * F / (R * T))) / (1 + d_NaCa * (Na_c^3 * Ca_i + Na_i^3 * Ca_c))
Component intracellular_ion_concentrations
  values: Na_i = 8.4 millimolar, Ca_i = 7.1e-05 millimolar, K_i = 100 millimolar, Vol_i = 1.26e-05 nanolitre, Vol_Ca = 5.884e-06 nanolitre
  d(Na_i)/dtime = (-(i_Na + i_B_Na + 3 * i_p + 3 * i_NaCa)) / (Vol_i * F)
  d(K_i)/dtime = (-(i_to + i_sus + i_K1 + i_Kr + i_Ks - 2 * i_p)) / (Vol_i * F)
  d(Ca_i)/dtime = (-(i_Ca_L + i_Ca_T + i_B_Ca + i_CaP - 2 * i_NaCa + i_up - i_rel)) / (2 * Vol_Ca * F) - (0.08 * dOTCdt + 0.16 * dOTMgCdt + 0.045 * dOCdt)
Component intracellular_Ca_buffering
  values: O_C = 0.029108, O_TC = 0.014071, O_TMgC = 0.214036, O_TMgMg = 0.693565, Mg_i = 2.5 millimolar
  dOCdt = 200000 * Ca_i * (1 - O_C) - 476 * O_C
  d(O_C)/dtime = dOCdt
  dOTCdt = 78400 * Ca_i * (1 - O_TC) - 392 * O_TC
  d(O_TC)/dtime = dOTCdt
  dOTMgCdt = 200000 * Ca_i * (1 - O_TMgC - O_TMgMg) - 6.6 * O_TMgC
  d(O_TMgC)/dtime = dOTMgCdt
  d(O_TMgMg)/dtime = 2000 * Mg_i * (1 - O_TMgC - O_TMgMg) - 666 * O_TMgMg
Component cleft_space_ion_concentrations
  values: Na_c = 140 millimolar, Ca_c = 2.5 millimolar, K_c = 5 millimolar, Vol_c = 2.5e-06 nanolitre
  d(K_c)/dtime = (i_to + i_sus + i_K1 + i_Kr + i_Ks - 2 * i_p) / (Vol_c * F)
Component Ca_handling_by_the_SR
  values: I_up_max = 2.8 picoA, k_cyca = 0.0003 millimolar, k_srca = 0.5 millimolar, k_xcs = 0.4, alpha_rel = 200 picoA per millimolar, Ca_rel = 0.726776 millimolar, Ca_up = 0.730866 millimolar, Vol_up = 3.969e-07 nanolitre, Vol_rel = 4.4e-08 nanolitre, O_Calse = 0.465921, F1 = 0.288039, F2 = 0.002262, F3 = 0.612697, tau_tr = 0.01 second, k_rel = 0.0003 millimolar, k_F3 = 0.815 per second
  d(O_Calse)/dtime = 480 * Ca_rel * (1 - O_Calse) - 400 * O_Calse
  d(Ca_rel)/dtime = (i_tr - i_rel) / (2 * Vol_rel * F) - 31 * d(O_Calse)/dtime
  d(Ca_up)/dtime = (i_up - i_tr) / (2 * Vol_up * F)
  d(F1)/dtime = k_F3 * F3 - r_act * F1
  d(F2)/dtime = r_act * F1 - r_inact * F2
  d(F3)/dtime = F2 * r_inact - k_F3 * F3
  r_act = 240 * exp(0.08 * (V - 20)) + 203.8 * (Ca_i / (Ca_i + k_rel))^4
  r_inact = 33.96 + 339.6 * (Ca_i / (Ca_i + k_rel))^4
  i_up = I_up_max * (Ca_i / k_cyca - k_xcs^2 * Ca_up / k_srca) / ((Ca_i + k_cyca) / k_cyca + k_xcs * (Ca_up + k_srca) / k_srca)
  i_tr = (Ca_up - Ca_rel) * 2 * F * Vol_rel / tau_tr
  i_rel = alpha_rel * (F2 / (F2 + 0.25))^2 * (Ca_rel - Ca_i)